Caption: Signaling Cascades leading to contraction in lymphatics. Several ion channels affect membrane potential and allow for transient increases in intracellular free Ca2+ ([Ca2+]i), which subsequently can activate signaling pathways that cause phasic and tonic contractions. Plasma membrane channels that contribute to oscillations in membrane potential (“Oscillators”) include T-type Ca2+ channels (Cav3.2), HCN channels, and CaCl channels. Voltage-gated channels that allow for rapid influx of Na+ and Ca2+ to generate action potentials include Nav1.3 and Cav1.2. Hyperpolarizing channels include KATP and BK channels. Release of Ca2+ from the sarcoplasmic reticulum involves IP3-receptor channels and possibly ryanodine-receptor channels. Elevations in [Ca2+]i allow for activation of troponins and binding of Ca2+ to calmodulin. Troponins facilitate brief actin-myosin interactions that cause phasic contractions. Ca2+-calmodulin activates myosin light chain kinase (MLCK), causing specific phosphorylation of myosin light chains (MLC) allowing for sustained interaction of myosin with actin and generation of tone. This pathway may be modulated by Ca2+-independent signaling by CPI-17 or ROCK, which inhibit the MLC phosphatase, which in turns allows for sustained phosphorylation of MLC.
Paper: Lymphatic Vessel Network Structure and Physiology. Jerome W. Breslin, et al. Compr Physiol. 2018 Dec 13;9(1):207-299. PMC6459625, F32
Pathway figure: Signaling Cascades leading to contraction in lymphatics
